# GW 4064
KEGG compound C15635
Also called: GW-4064

[Properties]
  Formula: C28H22Cl3NO4
  Exact mass: 541.0614
  Mol weight: 542.8376

[Cross-references]
  CAS: 278779-30-9
  PubChem: 17396625
  ChEBI: 79997
  PDB-CCD: 064[PDBj]
  NIKKAJI: J1.383.256K
